Pathway figure: N/O-glycosylation processes and structures in cells
Paper: Glycosylation in kidney diseases. Yingying Ling, et al. Precis Clin Med. 2025 Sep;8(3). PMC12368498, F1

Caption: Schematic illustration of N/O-glycosylation processes and structures in cells. (A) Biosynthesis of N-glycans initiates in the ER. Glycosyltransferases catalyze the attachment of glycan chains to asparagine residues of proteins, resulting in the formation of glycoproteins. These glycoproteins are then transported through the membranes of Golgi apparatus, where they undergo further processing and modifications to acquire diverse glycan structures. (B) Major types of N-glycans on eukaryotic cell surfaces. High-mannose type N-glycans retain unprocessed mannose residues due to bypassing Golgi processing. Complex type N-glycans exhibit 2–5 branched antennae with terminal modifications (e.g. sialylation) initiated in the medial-Golgi and finalized in the trans-Golgi compartments. Hybrid type N-glycans feature one processed branch (modified in the Golgi) alongside unmodified mannose-rich branches. (C) Overview of the hexosamine biosynthetic pathway (HBP) and O-GlcNAcylation. HBP is a small branch of glycolysis where glucose (Glc) is converted into fructose-6-phosphate (F-6P) through the initial two steps that are shared with the glycolysis pathway. Only 2%–3% of F-6P enters HBP. Once Glc enters the cell, it is rapidly phosphorylated to glucose-6-phosphate (G-6P) by hexokinase (HK). Subsequently, G-6P is isomerized by phosphoglucose isomerase (PGI) to produce F-6P, which serves as a substrate for either phosphofructokinase (PFK) or glucosamino-fructose aminotransferase (GFAT) within the glycolytic pathway. This reaction represents a rate-limiting step in the HBP. GFAT utilizes glutamine as an amine donor to generate glucosamine 6-phosphate (GlcN-6P). It is then N-acetylated by glucosamine 6-phosphate N-acetyltransferase (GNPNAT, GNA1) to generate N-acetyl-glucosamine 6-phosphate (GlcNAc-6P). This crucial step requires acetyl-CoA as an acetyl donor. GlcNAc-6P is then converted into N-acetylglucosamine-1-phosphate (GlcNAc-1P) by acetylglucosamine phosphate mutase (PGM3). UDP-N-acetylgalactosamine (UDP-GalNAc) undergoes epimerase-mediated conversion to uridine diphosphate-N-acetylglucosamine (UDP-GlcNAc). Using UTP as a nucleotide donor, UDP-N-acetylglucosamine pyrophosphorylase (UAP1) generates UDP-GlcNAc. UDP-GlcNAc is the substrate for O-GlcNAc transferase (OGT) leading to the formation of O-linked β-N-acetylglucosamine (O-GlcNAc)-modified proteins. β-N-acetylglucosaminidase (OGA) catalyzes the removal of O-GlcNAc from the proteins. Free GlcNAc can be recovered by the GlcNAc salvage pathway. This pathway converts GlcNAc into GlcNAc-6P, which can be utilized by HBP. The figure was created with BioGDP (https://www.biogdp.com)
